Left side:
- a 3'-hydroxy,5'-unsubstituted flavanone [3'-hydroxy-5'-unsubstituted flavanone]: CHEBI:138951; formula C15H2O3R10, charge 0; SMILES *c1cc(*)c(C2(*)Oc3c(*)c(*)c(*)c(*)c3C(=O)C2(*)*)c(*)c1O
- reduced [NADPH--hemoprotein reductase]: GENERIC:11964; reactive part FMNH2 (CHEBI:57618)
- O2 [dioxygen]: CHEBI:15379; formula O2, charge 0; SMILES O=O
Right side:
- a 3',5'-dihydroxyflavanone [3',5'-dihydroxyflavanone]: CHEBI:48025; formula C15H2O4R10, charge 0; SMILES *c1c(*)c(*)c2c(c1*)OC(*)(c1c(*)c(O)c(*)c(O)c1*)C(*)(*)C2=O
- oxidized [NADPH--hemoprotein reductase]: GENERIC:11965; reactive part FMN (CHEBI:58210)
- H2O [water]: CHEBI:15377; formula H2O, charge 0; SMILES O
- H(+) [hydron]: CHEBI:15378; formula H, charge 1; SMILES [H+]
Reaction SMILES (left to right): *C1=CC(*)=C(C2(*)OC3=C(C(=O)C2(*)*)C(*)=C(*)C(*)=C3*)C(*)=C1O.CC1=C(C)C=C2C(=C1)NC1=C(NC(=O)NC1=O)N2C[C@H](O)[C@H](O)[C@H](O)COP(=O)([O-])[O-].O=O>>*C1=C(*)C2=C(C(=O)C(*)(*)C(*)(C3=C(*)C(O)=C(*)C(O)=C3*)O2)C(*)=C1*.CC1=C(C)C=C2C(=C1)/N=C1/C(=O)[N-]C(=O)N=C1N2C[C@H](O)[C@H](O)[C@H](O)COP(=O)([O-])[O-].[H]O[H].[H+]
Status: approved, chemically balanced.

Enzymes curated in Swiss-Prot (8 proteins, 6 organisms):
- Crocosmia x crocosmiiflora (Montbretia) (Crocosmia aurea x Crocosmia pottsii): CYP75B138, Flavonoid 3',5'-hydroxylase CYP75B138 (A0A4D6Q414; physiological direction left-to-right; experimental; PMID:31004005)
- Petunia hybrida (Petunia): CYP75A1, Flavonoid 3',5'-hydroxylase 1 (P48418; physiological direction left-to-right; experimental; PMID:10476065); CYP75A3, Flavonoid 3',5'-hydroxylase 2 (P48419; physiological direction left-to-right; by similarity)
- Campanula medium (Canterbury bells): CYP75A6, Flavonoid 3',5'-hydroxylase (O04773; physiological direction left-to-right; by similarity)
- Eustoma russellianum (Showy prairie gentian) (Eustoma grandiflorum): CYP75A7, Flavonoid 3',5'-hydroxylase (O04790; physiological direction left-to-right; curator inference; PMID:10567704); CYP75A5, Flavonoid 3',5'-hydroxylase (Q96418; physiological direction left-to-right; by similarity)
- Gentiana triflora (Clustered gentian): CYP75A4, Flavonoid 3',5'-hydroxylase (Q96581; physiological direction left-to-right; by similarity)
- Solanum melongena (Eggplant) (Aubergine): CYP75A2, Flavonoid 3',5'-hydroxylase (P37120; physiological direction left-to-right; by similarity)

Literature: PMID:9892710, PMID:10567704, PMID:12232356

These participants make up RHEA:18797: a 3'-hydroxy,5'-unsubstituted flavanone + reduced [NADPH--hemoprotein reductase] + O2 = a 3',5'-dihydroxyflavanone + oxidized [NADPH--hemoprotein reductase] + H2O + H(+)
Cross-references: MetaCyc RXN-8671; KEGG R07370
Comment: RHEA:18797 part of RHEA:55448
General form of 4 reaction(s):
- (S)-eriodictyol + reduced [NADPH--hemoprotein reductase] + O2 = (2S)-dihydrotricetin + oxidized [NADPH--hemoprotein reductase] + H2O + H(+) (RHEA:61100)
- (2R,3R)-dihydroquercetin + reduced [NADPH--hemoprotein reductase] + O2 = (2R,3R)-dihydromyricetin + oxidized [NADPH--hemoprotein reductase] + H2O + H(+) (RHEA:61116)
- quercetin + reduced [NADPH--hemoprotein reductase] + O2 = myricetin + oxidized [NADPH--hemoprotein reductase] + H2O + H(+) (RHEA:61128)
- luteolin + reduced [NADPH--hemoprotein reductase] + O2 = tricetin + oxidized [NADPH--hemoprotein reductase] + H2O + H(+) (RHEA:86495)
